4-(E)-((p-tolylimino)-methylbenzene-1,2-diol)
Homo sapiens, Comparative Toxicogenomics Database, MeSH C000619336

4-(E)-((p-tolylimino)-methylbenzene-1,2-diol) results in increased expression of mRNA:
- NFE2L1, NFE2L2, NQO1, SOD3 (PMID 28960787)

4-(E)-((p-tolylimino)-methylbenzene-1,2-diol) results in increased expression of protein:
- NFE2L1, NFE2L2, NQO1, SOD3 (PMID 28960787)

4-(E)-((p-tolylimino)-methylbenzene-1,2-diol) results in decreased expression of mRNA:
- NFE2L3 (PMID 28960787)

4-(E)-((p-tolylimino)-methylbenzene-1,2-diol) results in decreased expression of protein:
- NFE2L3 (PMID 28960787)

Effects on cell and tissue processes:
- 4-(E)-((p-tolylimino)-methylbenzene-1,2-diol) inhibits the reaction [Estradiol results in increased cellular response to DNA damage stimulus], in Breast, Cell Line (PMID 28960787)
- 4-(E)-((p-tolylimino)-methylbenzene-1,2-diol) results in decreased cellular response to DNA damage stimulus, in Breast, Cell Line (PMID 28960787)
- 4-(E)-((p-tolylimino)-methylbenzene-1,2-diol) results in decreased reactive oxygen species biosynthetic process, in Breast, Cell Line (PMID 28960787)
